Organism: Homo sapiens
Source: UniProt family, family

Members (20):
SEMA3A, SEMA3B, SEMA3C, SEMA3D, SEMA3E, SEMA3F, SEMA3G, SEMA4A, SEMA4B, SEMA4C, SEMA4D, SEMA4F, SEMA4G, SEMA5A, SEMA5B, SEMA6A, SEMA6B, SEMA6C, SEMA6D, SEMA7A

Category: Semaphorin